Organism: Prochlorococcus marinus (strain MIT 9211)

Member: UDP-N-acetylglucosamine--N-acetylmuramyl-(pentapeptide) pyrophosphoryl-undecaprenol N-acetylglucosamine transferase, gene murG (P9211_02151), UniProt A9BDG0, EC 2.4.1.227
  di-trans,octa-cis-undecaprenyl diphospho-N-acetyl-alpha-D-muramoyl-L-alanyl-D-glutamyl-meso-2,6-diaminopimeloyl-D-alanyl-D-alanine + UDP-N-acetyl-alpha-D-glucosamine = di-trans,octa-cis-undecaprenyl diphospho-[N-acetyl-alpha-D-glucosaminyl-(1->4)]-N-acetyl-alpha-D-muramoyl-L-alanyl-D-glutamyl-meso-2,6-diaminopimeloyl-D-alanyl-D-alanine + UDP + H(+) [RHEA:31227]
  Location: Cell inner membrane; Peripheral membrane protein; Cytoplasmic side
  Function: Cell wall formation. Catalyzes the transfer of a GlcNAc subunit on undecaprenyl-pyrophosphoryl-MurNAc-pentapeptide (lipid intermediate I) to form undecaprenyl-pyrophosphoryl-MurNAc-(pentapeptide)GlcNAc (lipid intermediate II).
  Evidence for the pathway: by sequence model

Pathway: peptidoglycan biosynthesis (cell wall biogenesis) in Prochlorococcus marinus (strain MIT 9211).
